Guyton Model: Capillary Dynamics (CellML model, repository ModelEngineering/ExplorerSB)

Publication: PMID 4334846

This CellML model has been validated. Due to the differences between procedural code (in this case C-code) and declarative languages (CellML), some aspects of the original model were not able to be encapsulated by the CellML model (such as the damping of variables). This may effect the transient behaviour of the model, however the steady-state behaviour would remain the same. The equations in this file and the steady-state output from the model conform to the results from the MODSIM program.
Arthur Guyton (1919-2003) was an American physiologist who became famous for his 1950s experiments in which he studied the physiology of cardiac output and its relationship with the peripheral circulation. The results of these experiments challenged the conventional wisdom that it was the heart itself that controlled cardiac output. Instead Guyton demonstrated that it was the need of the body tissues for oxygen which was the real regulator of cardiac output. The "Guyton Curves" describe the relationship between right atrial pressures and cardiac output, and they form a foundation for understanding the physiology of circulation.
The Guyton model of fluid, electrolyte, and circulatory regulation is an extensive mathematical model of human circulatory physiology, capable of simulating a variety of experimental conditions, and contains a number of linked subsystems relating to circulation and its neuroendocrine control.
This is a CellML translation of the Guyton model of the regulation of the circulatory system. The complete model consists of separate modules each of which characterise a separate physiological subsystems. The Circulation Dynamics is the primary system, to which other modules/blocks are connected. The other modules characterise the dynamics of the kidney, electrolytes and cell water, thirst and drinking, hormone regulation, autonomic regulation, cardiovascular system etc, and these feedback on the central circulation model. The CellML code in these modules is based on the C code from the programme C-MODSIM created by Dr Jean-Pierre Montani.
This particular CellML model describes the the movement of fluid and protein through the capillary membrane. It also calculates the volumes of fluid in the free fluid space of the interstitium and in the gel fluid space. It calculates the pressures in both of these fluids as well as the so-called solid tissue pressure caused by the compression of solid elements against other portions of the interstitium. In addition, the quantities of proteins and their concentrations in both the free fluid and the gel fluid are calculated. And, finally, the flow of both fluid and proteins in the lymph system are computed, as well as the overall body protein balance.
There are several publications referring to the Guyton model. One of these papers is cited below:
Circulation: Overall Regulation, A.C. Guyton, T.G. Coleman, and H.J. Granger, 1972, Annual Review of Physiology , 34, 13-44. PubMed ID: 4334846

Component capillary_dynamics
  values: VEC = 14.8548 litre, PPD = 4.4805e-06 gram per minute, RVS = 2.77751 mmHg minute per L, DFP = -4.078e-07 L per minute, VPF = 0.0123238 litre, BFN = 2.79521 L per minute, PVS = 3.71612 mmHg
Component capillary_pressure
  PC = RVS * 1.7 * BFN + PVS
Component rate_of_fluid_out_of_capillaries
  VTC = (PC - PPC - PGH + PTC) * CFC + VTCPL
Component plasma_volume
  values: VP = 3.00449 litre
  VPD = VTL - VTC - DFP + TRPL
  d(VP)/dtime = VPD
Component plasma_protein_concentration
  CPP = PRP / VP
Component protein_destruction_and_formation
  CPPD = {0 if CPP - CPR < 0; otherwise CPP - CPR}
  DLP = LPPR - CPPD^LPDE * LPK
Component plasma_leakage
  PRCD = {0 if PC - PCR < 0; otherwise PC - PCR}
  VTCPL = (PRCD * CPK)^PCE
Component protein_influx_into_interstitium
  DPC = VTCPL * CPP + (CPP - CPI) * 0.00104
Component total_plasma_protein
  values: PRP = 216.243 gram
  DPP = DLP + DPL - DPC - PPD + TRPL * 72
  d(PRP)/dtime = DPP
Component plasma_colloid_osmotic_pressure
  PPC = 0.28 * CPP + 0.0019 * CPP^2
Component total_systemic_fluid_volume
  VTS = VEC - VP - VPF
Component interstitial_fluid_volume
  values: VTS2 = 0 litre
  d(VTS2)/dtime = ((VTS - 12) * TSSLML - VTS2) * TSSLTC
  VTS1 = VTS - VTS2
Component total_interstitial_protein
  values: TSP = 279.945 gram
  DPI = DPC - DPL
  d(TSP)/dtime = DPI
Component interstitial_protein_concentration
  CPI = TSP / VTS
Component interstitial_colloid_osmotic_pressure
  PTCPR = 0.28 * CPI + 0.0019 * CPI^2
Component lymph_protein_flow
  DPL = CPI * VTL
Component hydrostatic_pressure_of_tissue_gel
  CHY = (HYL / VTS / 5)^CMPTSS
  PGH = CHY * PGHF + PTT
Component total_osmotic_pressure_of_tissue_gel
  POSHYL = CHY * 2
  PTC = POSHYL * PTCPR * GCOPF
Component total_tissue_pressure
  PTT = ((VTS1 - VTSF) / VTSF)^2 * 1
Component interstial_free_fluid_pressure
  PIF = PGH - POSHYL
Component interstitial_solid_tissue_pressure
  PTS = PTT - PIF
Component lymph_flow
  PLD1 = PIF + PLDF - PTT
  PLD = {7 if PLD1 > 7; otherwise PLD1}
  VTL = {0 if PLD < 0; otherwise PLD * 0.02}
Component interstitial_gel_volume
  VG = {0 if VTS <= 0; 0 + (11.4 - 0) * (VTS - 0) / (12 - 0) if VTS > 0 and VTS <= 12; 11.4 + (14 - 11.4) * (VTS - 12) / (15 - 12) if VTS > 12 and VTS <= 15; 14 + (16 - 14) * (VTS - 15) / (18 - 15) if VTS > 15 and VTS <= 18; 16 + (17.3 - 16) * (VTS - 18) / (21 - 18) if VTS > 18 and VTS <= 21; 17.3 + (18 - 17.3) * (VTS - 21) / (24 - 21) if VTS > 21 and VTS <= 24; otherwise 18}
Component interstitial_free_fluid_volume
  VIF = VTS - VG
Component parameter_values
  values: CFC = 0.01167 L per minute per mmHg, TRPL = 0 L per minute, CPR = 40 gram per L, LPDE = 8, PCE = 1, PCR = 15 mmHg, LPK = 2.728e-14 L per minute, LPPR = 0.03 gram per minute, CPK = 0.000253 L per minute per mmHg, TSSLML = 0.15, TSSLTC = 0.005 per minute, HYL = 60 gram, CMPTSS = 2, PGHF = -2 L mmHg per gram, GCOPF = 0.8092 per mmHg, VTSF = 6 litre, PLDF = 4.2 mmHg